# Retinoate + NADPH + H+ + Oxygen <=> all-trans-5,6-Epoxyretinoic acid + NADP+ + H2O
KEGG reaction R08391

Equation
Retinoate + NADPH + H+ + Oxygen <=> all-trans-5,6-Epoxyretinoic acid + NADP+ + H2O

Compounds
  H2O (C00001, H2O)
  NADPH (C00005, C21H30N7O17P3)
  NADP+ (C00006, C21H29N7O17P3)
  Oxygen (C00007, O2)
  H+ (C00080, H)
  Retinoate (C00777, C20H28O2)
  all-trans-5,6-Epoxyretinoic acid (C16680, C20H28O3)

Substrate-product pairs
  NADPH / NADP+ (RC00001)
  Retinoate / all-trans-5,6-Epoxyretinoic acid (RC01624)

Pathways
  Retinol metabolism (map00830)

Enzymes
  unspecific monooxygenase (EC 1.14.14.1)
  (EC 1.14.14.-)

Orthologs
  cytochrome P450 family 2 subfamily A (CYP2A, K07411): human CYP2A6, CYP2A7, CYP2A13
  cytochrome P450 family 2 subfamily B (CYP2B, K07412): human CYP2B6
  cytochrome P450 family 2 subfamily S1 (CYP2S1, K07420): human CYP2S1
  cytochrome P450 family 3 subfamily A (CYP3A, K07424): human CYP3A7, CYP3A4, CYP3A5, CYP3A43
  cytochrome P450 family 2 subfamily A6 (CYP2A6, K17683): human CYP2A6, CYP2A7
  cytochrome P450 family 3 subfamily A4 (CYP3A4, K17689): human CYP3A4
  cytochrome P450 family 3 subfamily A5 (CYP3A5, K17690): human CYP3A5
  cytochrome P450 family 2 subfamily B6 (CYP2B6, K17709): human CYP2B6

Comment
  CYP2A6, CYP2B6, CYP3A4/5, CYP2S1, CYP26
